N(7)-methylguanine-tRNA biosynthesis in Neisseria meningitidis serogroup B (strain ATCC BAA-335 / MC58)

Class: tRNA modification

Member: tRNA (guanine-N(7)-)-methyltransferase, gene trmB (NMB1328), UniProt Q9JZ24, EC 2.1.1.33
  guanosine(46) in tRNA + S-adenosyl-L-methionine = N(7)-methylguanosine(46) in tRNA + S-adenosyl-L-homocysteine [RHEA:42708]
  Function: Catalyzes the formation of N(7)-methylguanine at position 46 (m7G46) in tRNA.
  Evidence for the pathway: by sequence model
